Genome Instability in Multiple Myeloma: Facts and Factors
Genome Instability in Multiple Myeloma: Facts and Factors. Anna Y. Aksenova, et al. Cancers (Basel). 2021 Dec;13(23):5949. PMC8656811, F3

A simplified scheme of B-cell development based on studies in humans and mice. The scheme illustrates the principal stages of B-cell development (predominantly of the B2 lineage) based on studies in mice and humans. Commitment to the B-cell lineage requires the action of several transcription factors (some of them are illustrated in the figure). PAX5, BACH2, PU.1, and IRF8 are expressed throughout B-cell development and are silenced in antibody-secreting cells [,,]. Surrogate light chains, SLC (VpreB, and λ14.1), and Igα production are the hallmarks of the pro-B-cell stage. V(D)J rearrangement results in the synthesis of the immunoglobulin heavy chain (µH) with Cµ constant domain chain. The µH together with SLC and Igαβ form a pre-BCR receptor, which is required to pass the first essential quality control during B-cell development, after which a rearrangement at the IGL or IGK loci encoding the λ or κ light chains is initiated. IRF4, along with IRF8, interacts with PU.1 and binds to Ig κ 3′ enhancer and λ enhancers to modulate rearrangement of Ig light chains at the pre-B cell stage [,]. This permits the production of the conventional IgM molecules on the cell surface, which corresponds to the “Immature B-cell” stage. The IgM BCR passes rounds of controls to eliminate self-reactive molecules. Dual expression of the IgM BCR and IgD BCR on the cell surface identifies the “Mature B-cell” stage. The mature naïve B-cells migrate to the periphery into the secondary lymphoid organs, where they are subjected to antigen presentation and selection. Upon antigen stimulation, they might form special structures called Germinal Centers (GC), where the antigen-binding sites of the antibodies may be further adaptively altered in the course of SHM, allowing the production of high-affinity antibodies. Starting from this stage, the B-cell may become either a memory cell or the antibody-secreting plasma cell [,]. Another type of antibody-secreting cell is plasmablast, plasmablasts are cycling cells that are produced early in the immune response. IRF4, along with BLIMP1(PRDM1) and XBP1, are expressed in antibody-secreting plasma cells and play a role in plasma cell commitment. IRF4, BLIMP1, and XBP1 are often found mutated or dysregulated in MM (see and ). IRF4 is induced by BCR signaling and upregulates BLIMP1, which has positive feedback on IRF4 []. BLIMP1 is a master-regulator that represses PAX5 and BCL6 programs, induces the expression of XBP1, and turns the program toward plasma cell development []. IRF4 upregulates AICDA, encoding AID, and is essential for CSR. CSR is ceased through the BLIMP1-mediated pathway upon B-cell differentiation into plasmablasts or plasma cells [,].

Text mining of the figure suggests these Homo sapiens genes: PAX5, EBF1, FOXO1, BACH2, IGH, IRF4, BCR, IGK, IGL, RAG1, RAG2, HMGB1, XBP1, BCL6
Text mining of the figure suggests these Mus musculus genes: Pax5, Ebf1, Foxo1, Bach2, Igh, Irf4, Bcr, Igk, Igl, Rag1, Rag2, Hmgb1, Zfp318, Xbp1, Far, Bcl6
